# Natriuretic peptides B (gene NPPB, UniProt P13204, BMDBP01980)

Organism: Bos taurus
Type: enzyme
General function: Involved in hormone activity
Specific function: Cardiac hormone which may function as a paracrine antifibrotic factor in the heart. Also plays a key role in cardiovascular homeostasis through natriuresis, diuresis, vasorelaxation, and inhibition of renin and aldosterone secretion. Specifically binds and stimulates the cGMP production of the NPR1 receptor. Binds the clearance receptor NPR3 (By similarity).

## Associated metabolites
Aldosterone; Water